Combinatorial strategy for therapeutic T cell that integrates activation signaling pathway and inhibitory signaling pathway
A new insight in chimeric antigen receptor-engineered T cells for cancer immunotherapy. Erhao Zhang, et al. J Hematol Oncol. 2017;10:1. PMC5210295, Fig. 3

Combinatorial strategy for therapeutic T cell that integrates activation signaling pathway and inhibitory signaling pathway. In the promotion of the activation signaling pathway, this design conformation of the modified-T cell can yield safer therapeutic function upon the safe platform, including the dual receptor engineering T cell and bifunctional molecules. In this system, the T cell that carry two receptors can engage the molecules and tumor surface antigens, and the bifunctional molecule can target T cells and cancer cells. On the other hand, blocking the inhibitory signaling pathway by adding some monoclonal antibodies, such as tremelimumab and nivolumab with specificity for CTLA-4 and PD-1, respectively, was also found to improve the efficacy and persistence of the infused CAR-T cell in vitro and in vivo

Candidate Homo sapiens genes, from OCR of the figure and alias matching: TNFRSF9, CTLA4, CA2, PDCD1, CR1, CARTPT
